Pathway: L-threonine degradation via oxydo-reductase pathway
Organism: Shigella flexneri serotype 5b (strain 8401)

Class: Amino-acid degradation

Sub-pathway: glycine from L-threonine
Step 1 of 2: L-threonine 3-dehydrogenase, gene tdh (SFV_3912), UniProt Q0SYE5, EC 1.1.1.103
  L-threonine + NAD(+) = (2S)-2-amino-3-oxobutanoate + NADH + H(+) [RHEA:13161]
  Cofactors: Zn(2+)
  Location: Cytoplasm
  Evidence for the pathway: by sequence model
